BAIAP2 (BAR/IMD domain containing adaptor protein 2)
Homo sapiens, PhosphoSitePlus regulatory sites

Protein type: Actin-binding; Motility/polarity/chemotaxis
UniProt: Q9UQB8

Modified sites with a known effect (3):
- T340 phosphorylation: LSDSYSNtLPVRKSV | function: molecular association, regulation | process: cytoskeletal reorganization | protein binding: 14-3-3 zeta (induced) | PMID 19933840
- T360 phosphorylation: YATTENKtLPRSSSM | function: molecular association, regulation | process: cytoskeletal reorganization | protein binding: 14-3-3 zeta (induced) | PMID 19933840
- S366 phosphorylation: KTLPRSSsMAAGLER | function: molecular association, regulation | process: cytoskeletal reorganization | protein binding: 14-3-3 theta (induced) | note: regulates cell spreading | PMID 21282462
